Paraquat (part 3 of 8)
Rattus norvegicus, Comparative Toxicogenomics Database, MeSH D010269

- Silymarin promotes the reaction [[Paraquat co-treated with Maneb] results in increased expression of GSTA4 mRNA] (PMID 23159886)
- Silymarin promotes the reaction [Paraquat results in increased expression of and results in increased activity of GSTA4 protein] (PMID 23159886)
- Silymarin promotes the reaction [Paraquat results in increased expression of GSTA4 mRNA] (PMID 23159886)
- [Zinc Sulfate co-treated with Paraquat] results in increased activity of GSTA4 protein (PMID 25724285)
- Zinc Sulfate promotes the reaction [Paraquat results in increased expression of GSTA4 mRNA] (PMID 20553223, 25724285)
- HDAC6 protein inhibits the reaction [Thalidomide inhibits the reaction [Paraquat results in increased expression of IL6 protein]] (PMID 33015978)
- HDAC6 protein inhibits the reaction [Thalidomide inhibits the reaction [Paraquat results in increased expression of TNF protein]] (PMID 33015978)
- HDAC6 protein inhibits the reaction [Thalidomide inhibits the reaction [Paraquat results in increased phosphorylation of NFKBIA protein]] (PMID 33015978)
- HDAC6 protein inhibits the reaction [Thalidomide inhibits the reaction [Paraquat results in increased phosphorylation of RELA protein]] (PMID 33015978)
- Thalidomide inhibits the reaction [Paraquat results in increased expression of HDAC6 mRNA] (PMID 33015978)
- HIF1A protein affects the reaction [Paraquat results in decreased expression of TJP1 protein] (PMID 26781174)
- Febuxostat inhibits the reaction [Paraquat results in increased expression of HMGB1 mRNA] (PMID 30726711)
- alpha-Tocopherol inhibits the reaction [Paraquat results in increased activity of HMOX1 protein] (PMID 12180188)
- Curcumin inhibits the reaction [Paraquat results in increased activity of HMOX1 protein] (PMID 25169090)
- Estradiol affects the reaction [Paraquat affects the expression of HMOX1 protein] (PMID 31715309)
- ginkgolide C promotes the reaction [Paraquat results in increased expression of HMOX1 protein] (PMID 35707280)
- Hemin promotes the reaction [Paraquat results in increased expression of HMOX1 mRNA] (PMID 19080378)
- [Mifepristone co-treated with Paraquat] results in increased expression of HMOX1 mRNA (PMID 24812154)
- MIR136 promotes the reaction [Paraquat results in decreased expression of HMOX1 protein] (PMID 35236239)
- NFE2L2 protein promotes the reaction [[Mifepristone co-treated with Paraquat] results in increased expression of HMOX1 mRNA] (PMID 24812154)
- [Paraquat co-treated with ginkgolide C] results in increased expression of HMOX1 protein (PMID 35707280)
- [Paraquat results in increased abundance of Reactive Oxygen Species] which results in increased expression of HMOX1 mRNA (PMID 24376630)
- Quercetin inhibits the reaction [Paraquat results in increased expression of HMOX1] (PMID 20600150)
- Resveratrol inhibits the reaction [MIR136 promotes the reaction [Paraquat results in decreased expression of HMOX1 protein]] (PMID 35236239)
- Resveratrol inhibits the reaction [Paraquat results in decreased expression of HMOX1 protein] (PMID 35236239)
- SB 203580 promotes the reaction [[Paraquat results in increased abundance of Reactive Oxygen Species] which results in increased expression of HMOX1 mRNA] (PMID 24376630)
- Minocycline inhibits the reaction [Paraquat results in increased expression of HSPA5 protein] (PMID 22245251)
- NFE2L2 mutant form inhibits the reaction [Paraquat results in increased expression of HSPA5 mRNA] (PMID 22678742)
- NFE2L2 mutant form inhibits the reaction [Paraquat results in increased expression of HSPA5 protein] (PMID 22678742)
- Cyclosporine inhibits the reaction [Paraquat affects the localization of HTR2A protein] (PMID 25947082)
- Dibucaine inhibits the reaction [Paraquat affects the localization of HTR2A protein] (PMID 25947082)
- diphenyleneiodonium inhibits the reaction [Paraquat affects the localization of HTR2A protein] (PMID 25947082)
- ginkgolide C inhibits the reaction [Paraquat results in increased expression of ICAM1 protein] (PMID 35707280)
- Paraquat results in decreased expression of and results in decreased activity of IDH2 protein (PMID 32064027)
- [sodium sulfide results in increased abundance of Hydrogen Sulfide] inhibits the reaction [Paraquat results in decreased expression of and results in decreased activity of IDH2 protein] (PMID 32064027)
- [[sodium sulfide results in increased abundance of Hydrogen Sulfide] which co-treated with Paraquat] results in decreased expression of IDH2 protein (PMID 32064027)
- Paraquat inhibits the reaction [INS1 protein results in decreased expression of IGFBP1 mRNA] (PMID 17213664)
- pyrrolidine dithiocarbamic acid inhibits the reaction [Paraquat results in increased expression of IKBKB protein] (PMID 26860689)
- Glyburide inhibits the reaction [Paraquat results in increased expression of IL18 protein] (PMID 25338942)
- NLRP3 protein affects the reaction [Paraquat results in increased expression of IL18 protein] (PMID 30025709)
- procyanidin B2 inhibits the reaction [Paraquat results in increased expression of IL18 mRNA] (PMID 30025709)
- procyanidin B2 inhibits the reaction [Paraquat results in increased expression of IL18 protein] (PMID 30025709)
- 1,1-dimethylbutyl-1-deoxy-Delta(9)-THC inhibits the reaction [Paraquat results in increased secretion of IL1B protein] (PMID 24963491)
- Acetylcysteine inhibits the reaction [[Paraquat co-treated with Maneb] results in increased expression of IL1B mRNA] (PMID 23159886)
- Acetylcysteine inhibits the reaction [Paraquat results in increased expression of IL1B mRNA] (PMID 23159886)
- embelin inhibits the reaction [Paraquat results in increased expression of IL1B protein] (PMID 32020686)
- fasudil inhibits the reaction [Paraquat results in increased expression of IL1B protein] (PMID 30088170)
- Gallic Acid inhibits the reaction [Paraquat results in increased expression of IL1B mRNA] (PMID 32734364)
- Gallic Acid inhibits the reaction [Paraquat results in increased expression of IL1B protein] (PMID 32734364)
- ginkgolide C inhibits the reaction [Paraquat results in increased expression of IL1B protein] (PMID 35707280)
- Glyburide inhibits the reaction [Paraquat results in increased expression of IL1B protein] (PMID 25338942)
- [Mifepristone co-treated with Paraquat] results in increased expression of IL1B protein (PMID 24812154)
- NFE2L2 protein inhibits the reaction [[Mifepristone co-treated with Paraquat] results in increased expression of IL1B protein] (PMID 24812154)
- NLRP3 protein affects the reaction [Paraquat results in increased expression of IL1B protein] (PMID 30025709)
- [Paraquat co-treated with Maneb] results in increased expression of IL1B mRNA (PMID 23159886)
- Paraquat promotes the reaction [Zinc results in increased expression of IL1B protein] (PMID 32060784)
- procyanidin B2 inhibits the reaction [Paraquat results in increased expression of IL1B mRNA] (PMID 30025709)
- procyanidin B2 inhibits the reaction [Paraquat results in increased expression of IL1B protein] (PMID 30025709)
- Silymarin inhibits the reaction [[Paraquat co-treated with Maneb] results in increased expression of IL1B mRNA] (PMID 23159886)
- Silymarin inhibits the reaction [Paraquat results in increased expression of IL1B mRNA] (PMID 23159886)
- [sodium bisulfide results in increased abundance of Hydrogen Sulfide] inhibits the reaction [Paraquat results in increased secretion of IL1B protein] (PMID 32064027)
- Xuebijing inhibits the reaction [Paraquat results in increased expression of IL1B mRNA] (PMID 28123623)
- Zinc promotes the reaction [Paraquat results in increased expression of IL1B protein] (PMID 32060784)
- Edaravone inhibits the reaction [Paraquat results in increased expression of IL6 protein] (PMID 21040696)
- embelin inhibits the reaction [Paraquat results in increased expression of IL6 protein] (PMID 32020686)
- fasudil inhibits the reaction [Paraquat results in increased expression of IL6 protein] (PMID 30088170)
- ginkgolide C inhibits the reaction [Paraquat results in increased expression of IL6 protein] (PMID 35707280)
- [Mifepristone co-treated with Paraquat] results in increased expression of IL6 protein (PMID 24812154)
- MIR141 promotes the reaction [Thalidomide inhibits the reaction [Paraquat results in increased expression of IL6 protein]] (PMID 33015978)
- NFE2L2 protein inhibits the reaction [[Mifepristone co-treated with Paraquat] results in increased expression of IL6 protein] (PMID 24812154)
- Paraquat promotes the reaction [Zinc results in increased expression of IL6 protein] (PMID 32060784)
- [Paraquat results in increased abundance of Reactive Oxygen Species] which results in increased secretion of IL6 protein (PMID 24376630)
- Paraquat results in increased expression of and results in increased secretion of IL6 protein (PMID 28474156)
- pyrazolanthrone inhibits the reaction [Paraquat results in increased expression of and results in increased secretion of IL6 protein] (PMID 28474156)
- pyrazolanthrone inhibits the reaction [Paraquat results in increased expression of IL6 mRNA] (PMID 28474156)
- SB 203580 inhibits the reaction [[Paraquat results in increased abundance of Reactive Oxygen Species] which results in increased secretion of IL6 protein] (PMID 24376630)
- Thalidomide inhibits the reaction [Paraquat results in increased expression of IL6 mRNA] (PMID 26221080)
- Thalidomide inhibits the reaction [Paraquat results in increased expression of IL6 protein] (PMID 26221080, 33015978)
- Xuebijing inhibits the reaction [Paraquat results in increased expression of IL6 mRNA] (PMID 28123623)
- Zinc promotes the reaction [Paraquat results in increased expression of IL6 protein] (PMID 32060784)
- Paraquat inhibits the reaction [INS1 protein results in decreased expression of PCK1 mRNA] (PMID 17213664)
- [4-(4-fluorophenyl)-2-(4-hydroxyphenyl)-5-(4-pyridyl)imidazole results in decreased activity of JUN protein] which results in decreased susceptibility to Paraquat (PMID 17324951)
- Hemin promotes the reaction [Paraquat results in increased phosphorylation of JUN protein] (PMID 19080378)
- JUN gene mutant form results in decreased susceptibility to Paraquat (PMID 17324951)
- [Paraquat co-treated with Maneb] results in decreased expression of JUN mRNA (PMID 27460631, 33368748)
- [Paraquat co-treated with Maneb] results in decreased expression of JUN protein (PMID 27460631, 33368748)
- pyrazolanthrone inhibits the reaction [Paraquat results in increased activity of JUN protein] (PMID 28474156)
- Sodium Salicylate inhibits the reaction [Paraquat results in increased expression of JUN protein] (PMID 17561093)
- Taurine inhibits the reaction [[Paraquat co-treated with Maneb] results in decreased expression of JUN mRNA] (PMID 33368748)
- Taurine inhibits the reaction [[Paraquat co-treated with Maneb] results in decreased expression of JUN protein] (PMID 33368748)
- Paraquat promotes the reaction [KEAP1 protein binds to NFE2L2 protein] (PMID 32064027)
- [sodium bisulfide results in increased abundance of Hydrogen Sulfide] inhibits the reaction [Paraquat promotes the reaction [KEAP1 protein binds to NFE2L2 protein]] (PMID 32064027)
- [sodium bisulfide results in increased abundance of Hydrogen Sulfide] inhibits the reaction [Paraquat results in increased expression of KEAP1 protein] (PMID 32064027)
- ginkgolide C inhibits the reaction [Paraquat results in increased expression of LDHA protein] (PMID 35707280)
- naringenin inhibits the reaction [Paraquat results in decreased expression of LRRK2 mRNA] (PMID 34655599)
- MAP2K3 gene mutant form results in decreased susceptibility to Paraquat (PMID 17324951)
- 1,1-dimethylbutyl-1-deoxy-Delta(9)-THC inhibits the reaction [Paraquat results in increased phosphorylation of MAPK1 protein] (PMID 24963491)
- 2-(2-amino-3-methoxyphenyl)-4H-1-benzopyran-4-one inhibits the reaction [Paraquat results in increased phosphorylation of MAPK1 protein] (PMID 16687388)
- Paraquat results in decreased phosphorylation of and results in decreased activity of MAPK1 protein (PMID 17298174)
- pyrazolanthrone inhibits the reaction [Paraquat results in increased phosphorylation of MAPK1 protein] (PMID 30317802)
- [Paraquat results in increased abundance of Reactive Oxygen Species] which results in increased phosphorylation of MAPK11 protein (PMID 24376630)
- [Paraquat results in increased abundance of Reactive Oxygen Species] which results in increased phosphorylation of MAPK14 protein (PMID 24376630)
- 1,1-dimethylbutyl-1-deoxy-Delta(9)-THC inhibits the reaction [Paraquat results in increased phosphorylation of MAPK3 protein] (PMID 24963491)
- 2-(2-amino-3-methoxyphenyl)-4H-1-benzopyran-4-one inhibits the reaction [Paraquat results in increased phosphorylation of MAPK3 protein] (PMID 16687388)
- Paraquat results in decreased phosphorylation of and results in decreased activity of MAPK3 protein (PMID 17298174)
- pyrazolanthrone inhibits the reaction [Paraquat results in increased phosphorylation of MAPK3 protein] (PMID 30317802)
- 2-(2-amino-3-methoxyphenyl)-4H-1-benzopyran-4-one inhibits the reaction [Paraquat results in increased phosphorylation of MAPK8 protein] (PMID 30317802)
- Hemin promotes the reaction [Paraquat results in increased phosphorylation of MAPK8 protein] (PMID 19080378)
- [[Paraquat results in increased phosphorylation of MAPK8 protein] which results in decreased abundance of Insulin] which results in increased abundance of Glucose (PMID 36394833)
- pyrazolanthrone inhibits the reaction [Paraquat results in increased phosphorylation of MAPK8 protein] (PMID 16687388, 28474156)
- pyrazolanthrone inhibits the reaction [Paraquat results in increased phosphorylation of MAPK9 protein] (PMID 16687388, 28474156)
- Estradiol inhibits the reaction [Paraquat results in increased phosphorylation of MAPT protein] (PMID 31715309, 32738378)
- MF63 compound inhibits the reaction [Paraquat results in increased phosphorylation of MAPT protein] (PMID 32738378)
- Thalidomide inhibits the reaction [Paraquat results in decreased expression of MIR125B] (PMID 33015978)
- Thalidomide inhibits the reaction [Paraquat results in decreased expression of MIR126] (PMID 33015978)
- MIR136 promotes the reaction [Paraquat results in decreased expression of MKI67 protein] (PMID 35236239)
- MIR136 promotes the reaction [Paraquat results in decreased expression of NFE2L2 protein] (PMID 35236239)
- Resveratrol inhibits the reaction [MIR136 promotes the reaction [Paraquat results in decreased expression of MKI67 protein]] (PMID 35236239)
- Resveratrol inhibits the reaction [MIR136 promotes the reaction [Paraquat results in decreased expression of NFE2L2 protein]] (PMID 35236239)
- Resveratrol inhibits the reaction [Paraquat results in increased expression of MIR136 mRNA] (PMID 35236239)
- MIR141 promotes the reaction [Thalidomide inhibits the reaction [Paraquat results in increased expression of TNF protein]] (PMID 33015978)
- Thalidomide inhibits the reaction [Paraquat results in decreased expression of MIR141] (PMID 33015978)
- Thalidomide inhibits the reaction [Paraquat results in increased expression of MIR206] (PMID 33015978)
- Thalidomide inhibits the reaction [Paraquat results in decreased expression of MIR21] (PMID 33015978)
- Thalidomide inhibits the reaction [Paraquat results in increased expression of MIR221] (PMID 33015978)
- Thalidomide inhibits the reaction [Paraquat results in increased expression of MIR222] (PMID 33015978)
- Thalidomide inhibits the reaction [Paraquat results in decreased expression of MIR338] (PMID 33015978)
- [Paraquat co-treated with Oxygen] results in decreased expression of MMP13 mRNA (PMID 12882763)
- IH 764-3 inhibits the reaction [Paraquat results in increased expression of MMP14 mRNA] (PMID 22804981)
- Ambroxol affects the reaction [Paraquat results in increased expression of MMP2 mRNA] (PMID 21921364)
- Edaravone inhibits the reaction [Paraquat results in increased expression of MMP2 mRNA] (PMID 21040696)
- IH 764-3 inhibits the reaction [Paraquat results in increased expression of MMP2 mRNA] (PMID 22804981)
- pirfenidone inhibits the reaction [Paraquat results in increased expression of MMP2 mRNA] (PMID 28696894, 28921394)
- pirfenidone promotes the reaction [Prednisolone inhibits the reaction [Paraquat results in increased expression of MMP2 mRNA]] (PMID 28921394)
- Prednisolone inhibits the reaction [Paraquat results in increased expression of MMP2 mRNA] (PMID 28921394)
- pyrrolidine dithiocarbamic acid inhibits the reaction [Paraquat affects the expression of MMP2 mRNA] (PMID 19272247)
- [Paraquat co-treated with Oxygen] results in decreased expression of MMP8 mRNA (PMID 12882763)
- Febuxostat inhibits the reaction [Paraquat results in increased expression of MMP9 protein] (PMID 30726711)
- Losartan inhibits the reaction [Paraquat results in increased expression of MMP9 mRNA] (PMID 25233898)
- 1,1-dimethylbutyl-1-deoxy-Delta(9)-THC inhibits the reaction [Paraquat results in increased activity of MPO protein] (PMID 24963491)
- Acetylcysteine inhibits the reaction [Paraquat promotes the reaction [Zinc Sulfate results in increased activity of MPO protein]] (PMID 25724285)
- Acetylcysteine inhibits the reaction [Paraquat results in increased activity of MPO protein] (PMID 25724285)
- Acetylcysteine inhibits the reaction [Zinc Sulfate promotes the reaction [Paraquat results in increased activity of MPO protein]] (PMID 25724285)
- Acetylcysteine promotes the reaction [EUK-134 inhibits the reaction [Paraquat promotes the reaction [Zinc Sulfate results in increased activity of MPO protein]]] (PMID 25724285)
- Acetylcysteine promotes the reaction [EUK-134 inhibits the reaction [Paraquat results in increased activity of MPO protein]] (PMID 25724285)
- Acetylcysteine promotes the reaction [EUK-134 inhibits the reaction [Zinc Sulfate promotes the reaction [Paraquat results in increased activity of MPO protein]]] (PMID 25724285)
- Ambroxol inhibits the reaction [Paraquat results in increased activity of MPO protein] (PMID 21921364)
- Atorvastatin inhibits the reaction [Paraquat results in increased activity of MPO protein] (PMID 27883937)
- Dexamethasone inhibits the reaction [Paraquat results in increased activity of MPO protein] (PMID 17015168)
- EUK-134 inhibits the reaction [Paraquat promotes the reaction [Zinc Sulfate results in increased activity of MPO protein]] (PMID 25724285)
- EUK-134 inhibits the reaction [Paraquat results in increased activity of MPO protein] (PMID 25724285)
- EUK-134 inhibits the reaction [Zinc Sulfate promotes the reaction [Paraquat results in increased activity of MPO protein]] (PMID 25724285)
- EUK-134 promotes the reaction [Acetylcysteine inhibits the reaction [Paraquat promotes the reaction [Zinc Sulfate results in increased activity of MPO protein]]] (PMID 25724285)
- EUK-134 promotes the reaction [Acetylcysteine inhibits the reaction [Paraquat results in increased activity of MPO protein]] (PMID 25724285)
- EUK-134 promotes the reaction [Acetylcysteine inhibits the reaction [Zinc Sulfate promotes the reaction [Paraquat results in increased activity of MPO protein]]] (PMID 25724285)
- ginkgolide C inhibits the reaction [Paraquat results in increased activity of MPO protein] (PMID 35707280)
- Glyburide inhibits the reaction [Paraquat results in increased activity of MPO protein] (PMID 25338942)
- Methylene Blue inhibits the reaction [Paraquat results in increased expression of MPO protein] (PMID 25943564)
- [Paraquat co-treated with Nitric Oxide] results in increased activity of MPO protein (PMID 15820443)
- Paraquat promotes the reaction [Zinc Sulfate results in increased activity of MPO protein] (PMID 25724285)
- procyanidin B2 inhibits the reaction [Paraquat results in increased activity of MPO protein] (PMID 30025709)
- Verapamil promotes the reaction [Paraquat results in increased activity of MPO protein] (PMID 17015168)
- Zinc Sulfate promotes the reaction [Paraquat results in increased activity of MPO protein] (PMID 25724285)
- Acetylcysteine inhibits the reaction [Paraquat promotes the reaction [Zinc Sulfate results in increased expression of MT1A mRNA]] (PMID 25724285)
- Acetylcysteine inhibits the reaction [Paraquat promotes the reaction [Zinc Sulfate results in increased expression of MT1A protein]] (PMID 25724285)
- Acetylcysteine inhibits the reaction [Paraquat results in increased expression of MT1A mRNA] (PMID 25724285)
- Acetylcysteine inhibits the reaction [Paraquat results in increased expression of MT1A protein] (PMID 25724285)
- Acetylcysteine inhibits the reaction [Zinc Sulfate promotes the reaction [Paraquat results in increased expression of MT1A mRNA]] (PMID 25724285)
- Acetylcysteine inhibits the reaction [Zinc Sulfate promotes the reaction [Paraquat results in increased expression of MT1A protein]] (PMID 25724285)
- Acetylcysteine promotes the reaction [EUK-134 inhibits the reaction [Paraquat promotes the reaction [Zinc Sulfate results in increased expression of MT1A mRNA]]] (PMID 25724285)
- Acetylcysteine promotes the reaction [EUK-134 inhibits the reaction [Paraquat promotes the reaction [Zinc Sulfate results in increased expression of MT1A protein]]] (PMID 25724285)
- Acetylcysteine promotes the reaction [EUK-134 inhibits the reaction [Paraquat results in increased expression of MT1A mRNA]] (PMID 25724285)
- Acetylcysteine promotes the reaction [EUK-134 inhibits the reaction [Paraquat results in increased expression of MT1A protein]] (PMID 25724285)
- Acetylcysteine promotes the reaction [EUK-134 inhibits the reaction [Zinc Sulfate promotes the reaction [Paraquat results in increased expression of MT1A mRNA]]] (PMID 25724285)
- Acetylcysteine promotes the reaction [EUK-134 inhibits the reaction [Zinc Sulfate promotes the reaction [Paraquat results in increased expression of MT1A protein]]] (PMID 25724285)
- EUK-134 inhibits the reaction [Paraquat promotes the reaction [Zinc Sulfate results in increased expression of MT1A mRNA]] (PMID 25724285)
- EUK-134 inhibits the reaction [Paraquat promotes the reaction [Zinc Sulfate results in increased expression of MT1A protein]] (PMID 25724285)
- EUK-134 inhibits the reaction [Paraquat results in increased expression of MT1A mRNA] (PMID 25724285)
- EUK-134 inhibits the reaction [Paraquat results in increased expression of MT1A protein] (PMID 25724285)
- EUK-134 inhibits the reaction [Zinc Sulfate promotes the reaction [Paraquat results in increased expression of MT1A mRNA]] (PMID 25724285)
- EUK-134 inhibits the reaction [Zinc Sulfate promotes the reaction [Paraquat results in increased expression of MT1A protein]] (PMID 25724285)
- EUK-134 promotes the reaction [Acetylcysteine inhibits the reaction [Paraquat promotes the reaction [Zinc Sulfate results in increased expression of MT1A mRNA]]] (PMID 25724285)
- EUK-134 promotes the reaction [Acetylcysteine inhibits the reaction [Paraquat promotes the reaction [Zinc Sulfate results in increased expression of MT1A protein]]] (PMID 25724285)
- EUK-134 promotes the reaction [Acetylcysteine inhibits the reaction [Paraquat results in increased expression of MT1A mRNA]] (PMID 25724285)
- EUK-134 promotes the reaction [Acetylcysteine inhibits the reaction [Paraquat results in increased expression of MT1A protein]] (PMID 25724285)
- EUK-134 promotes the reaction [Acetylcysteine inhibits the reaction [Zinc Sulfate promotes the reaction [Paraquat results in increased expression of MT1A mRNA]]] (PMID 25724285)
- EUK-134 promotes the reaction [Acetylcysteine inhibits the reaction [Zinc Sulfate promotes the reaction [Paraquat results in increased expression of MT1A protein]]] (PMID 25724285)
- Paraquat promotes the reaction [Zinc Sulfate results in increased expression of MT1A mRNA] (PMID 20553223, 25724285)
- Paraquat promotes the reaction [Zinc Sulfate results in increased expression of MT1A protein] (PMID 25724285)
- Zinc Sulfate promotes the reaction [Paraquat results in increased expression of MT1A mRNA] (PMID 20553223, 25724285)
- Zinc Sulfate promotes the reaction [Paraquat results in increased expression of MT1A protein] (PMID 25724285)
- Acetylcysteine inhibits the reaction [Paraquat promotes the reaction [Zinc Sulfate results in increased expression of MT2A mRNA]] (PMID 25724285)
- Acetylcysteine inhibits the reaction [Paraquat promotes the reaction [Zinc Sulfate results in increased expression of MT2A protein]] (PMID 25724285)
- Acetylcysteine inhibits the reaction [Paraquat results in increased expression of MT2A mRNA] (PMID 25724285)
- Acetylcysteine inhibits the reaction [Paraquat results in increased expression of MT2A protein] (PMID 25724285)
- Acetylcysteine inhibits the reaction [Zinc Sulfate promotes the reaction [Paraquat results in increased expression of MT2A mRNA]] (PMID 25724285)
- Acetylcysteine inhibits the reaction [Zinc Sulfate promotes the reaction [Paraquat results in increased expression of MT2A protein]] (PMID 25724285)
- Acetylcysteine promotes the reaction [EUK-134 inhibits the reaction [Paraquat promotes the reaction [Zinc Sulfate results in increased expression of MT2A mRNA]]] (PMID 25724285)
- Acetylcysteine promotes the reaction [EUK-134 inhibits the reaction [Paraquat promotes the reaction [Zinc Sulfate results in increased expression of MT2A protein]]] (PMID 25724285)
- Acetylcysteine promotes the reaction [EUK-134 inhibits the reaction [Paraquat results in increased expression of MT2A mRNA]] (PMID 25724285)
- Acetylcysteine promotes the reaction [EUK-134 inhibits the reaction [Paraquat results in increased expression of MT2A protein]] (PMID 25724285)
- Acetylcysteine promotes the reaction [EUK-134 inhibits the reaction [Zinc Sulfate promotes the reaction [Paraquat results in increased expression of MT2A mRNA]]] (PMID 25724285)
- Acetylcysteine promotes the reaction [EUK-134 inhibits the reaction [Zinc Sulfate promotes the reaction [Paraquat results in increased expression of MT2A protein]]] (PMID 25724285)
- EUK-134 inhibits the reaction [Paraquat promotes the reaction [Zinc Sulfate results in increased expression of MT2A mRNA]] (PMID 25724285)
- EUK-134 inhibits the reaction [Paraquat promotes the reaction [Zinc Sulfate results in increased expression of MT2A protein]] (PMID 25724285)
- EUK-134 inhibits the reaction [Paraquat results in increased expression of MT2A mRNA] (PMID 25724285)
- EUK-134 inhibits the reaction [Paraquat results in increased expression of MT2A protein] (PMID 25724285)
- EUK-134 inhibits the reaction [Zinc Sulfate promotes the reaction [Paraquat results in increased expression of MT2A mRNA]] (PMID 25724285)
- EUK-134 inhibits the reaction [Zinc Sulfate promotes the reaction [Paraquat results in increased expression of MT2A protein]] (PMID 25724285)
- EUK-134 promotes the reaction [Acetylcysteine inhibits the reaction [Paraquat promotes the reaction [Zinc Sulfate results in increased expression of MT2A mRNA]]] (PMID 25724285)
